A compound

Properties:
- Formula: C16H30O4
- Exact mass: 286.2144
- Mol weight: 286.41

Reactions:
- 16-Oxopalmitate <=> this compound (R09457, EC 1.2.-.-)

Pathways:
- Cutin, suberine and wax biosynthesis (map00073)
- Metabolic pathways (map01100)

Classification:
- Lipids > FA  Fatty acyls > FA01 Fatty Acids and Conjugates > FA0117 Dicarboxylic acids

The compound described above: Hexadecanedioate
KEGG compound C19615
Also called: Hexadecanedioic acid

Cross-references:
- PubChem: 135626103
- LIPIDMAPS: LMFA01170022
- KNApSAcK: C00007429
- PDB-CCD: RF8[PDBj]
